Pathway figure: Current understanding of the mechanism of action of T-oligos
Paper: Oligonucleotides Targeting Telomeres and Telomerase in Cancer. Zachary Schrank, et al. Molecules. 2018 Sep;23(9):2267. PMC6225148, Figure 2
Candidate Homo sapiens genes, from OCR of the figure and alias matching: ATM, E2F1, BAX

Caption: Current understanding of the mechanism of action of T-oligos. T-oligos accumulate in the nucleus and forms an intermolecular G-quadruplex structure. It is hypothesized that T-oligos then interact in some way with the shelterin complex, causing these proteins to dissociate from the telomere. DNA damage responses are then induced by either shelterin dissociation (as in the shelterin dissociation model) or mimicry of an exposed telomere (as in the telomere mimicry model), activating the ATM pathway and resulting in cell cycle arrest, apoptosis, and possibly reduced expression of hTERT through activation of the JNK pathway, which may be mediated by ATM activation.
